A KEGG ortholog group

Functional classification:
* KEGG Orthology (KO) > Brite Hierarchies > Protein families: genetic information processing > DNA replication proteins
* DNA replication proteins > Eukaryotic type > DNA Replication Termination Factors > Telomere proteins > Shelterin complex

The ortholog described above: telomeric repeat-binding factor 2
KEGG ortholog K11111
Symbol: TERF2, TRF2

Genes in model organisms:
* Homo sapiens (human): TERF2
* Mus musculus (house mouse): Terf2
* Rattus norvegicus (rat): Terf2
* Danio rerio (zebrafish): terf2
* Oryza sativa japonica (Japanese rice): 4340310

References:
* de Lange T. Shelterin: the protein complex that shapes and safeguards human telomeres. Genes Dev 19:2100-10 (2005) doi:10.1101/gad.1346005
